Caption: Dual-pathway model of probiotic function. (1) Competitive exclusion – involving pathogen inhibition via antimicrobial activity, ammonia reduction, and pH control; and (2) Host interaction, enhances barrier function, provides enzymatic and nutritional support, and stimulates immune responses
Paper: Sustainable AGP alternatives: a systems approach to non-antibiotic growth regulators standardization, synergistic formulation and environmental safety. Manzar Abbas, et al. Front Vet Sci. 2026 Jan 30;12(NA). PMC12903921, F2
Pathway figure: Dual-pathway model of probiotic function
